Nitrate reduction (assimilation) in Mannheimia haemolytica (Pasteurella haemolytica)

Class: Nitrogen metabolism

Member: Cytochrome c-552, gene nrfA, UniProt Q06PW6, EC 1.7.2.2
  6 Fe(III)-[cytochrome c] + NH4(+) + 2 H2O = 6 Fe(II)-[cytochrome c] + nitrite + 8 H(+) [RHEA:13089]
  Cofactors: Ca(2+), heme c
  Location: Periplasm
  Evidence for the pathway: by sequence model
